RAB3IP (RAB3A interacting protein (rabin3))
Signalling relations curated in SPIKE. Organism: Homo sapiens.

Interacts with: RAB3A (IP) [PMID 16189514]; RAB3IL1 (IP) [PMID 16189514]; RAB8A (IP) [PMID 16189514]; SSX2 (IP) [PMID 16189514]; RAB3D (IP) [PMID 16189514]